Category: White adipose tissue
Organism: Homo sapiens
Source: UniProt tissue, tissue

Members (12):
1. ACOT11, ACOX1, AQP10, AQP7, CLMP, DGAT2, ME1, PLA2G10, PLAAT3, PPARGC1A, RETN, UCP2